# DNA-directed RNA polymerase III subunit RPC6
KEGG ortholog K03025
Symbol: RPC6, POLR3F

[Pathways]
RNA polymerase (map03020)
Cytosolic DNA-sensing pathway (map04623)

[Diseases]
Primary immunodeficiency disease (H01725)

[Functional classification]
KEGG Orthology (KO) > Brite Hierarchies > Protein families: genetic information processing > Transcription machinery
Transcription machinery > Eukaryotic type > RNA polymerase III system > RNA polymerase III > Pol III specific subunits
RNA polymerases [br01611.html] > RNA polymerases in prokaryotes and eukaryotes

[Genes in model organisms]
Homo sapiens (human): POLR3F
Mus musculus (house mouse): Polr3f
Drosophila melanogaster (fruit fly): Polr3F
Caenorhabditis elegans (nematode): W09C3.4
Saccharomyces cerevisiae (budding yeast): RPC34
Arabidopsis thaliana (thale cress): AT5G23710
Rattus norvegicus (rat): Polr3f
Danio rerio (zebrafish): polr3f
Schizosaccharomyces pombe (fission yeast): rpc34
Oryza sativa japonica (Japanese rice): 4341464

[References]
Chiu YH et al. RNA polymerase III detects cytosolic DNA and induces type I interferons through the RIG-I pathway. Cell 138:576-91 (2009) doi:10.1016/j.cell.2009.06.015
